# Ciluprevir (USAN/INN)
KEGG drug D03501

## Properties
  Formula: C40H50N6O8S
  Exact mass: 774.3411
  Mol weight: 774.93

## Efficacy
  Antiviral, Protease inhibitor

## Targets
  HCV NS3/4A protease

## Pathways of the targets
  Viral genome structure (ko03230)
  Viral replication (ko03240)
  Hepatitis C (ko05160)

## Class
  Antiviral
  DG03198  Anti-HCV agent
  DG02001  HCV NS3/4A protease inhibitor

## Classification
  Drug groups > Antiviral > DG03198  Anti-HCV agent > DG02001  HCV NS3/4A protease inhibitor
  Antimicrobials > Antivirals > Polyprotein cleavage inhibitor > HCV NS3/4A inhibitor

## Comment
  Treatment of Hepatitis C infection

## Cross-references
  CAS: 300832-84-2
  PubChem: 47205844
  LigandBox: D03501
